Disease: Renal tubular acidosis type 4
KEGG disease H00243
Category: Urinary system disease

Renal tubular acidosis (RTA) is characterized by metabolic acidosis, a severe disturbance of extracellular pH homeostasis, due to renal impaired acid excretion. Type 4 RTA is a heterogeneous group of disorders associated with hyperkalemia due to aldosterone deficiency or impairment in aldosterone molecular signaling. Primary pseudohypoaldosteronism type 1 (PHA1) is characterized by salt-wasting, hyperkalemia, and metabolic acidosis in the presence of markedly elevated plasma renin activity and aldosterone concentration. In the autosomal dominant form, aldosterone resistance is due to heterozygous mutations in the mineralocorticoid receptor gene. In the autosomal recessive form, aldosterone resistance is caused by loss-of-function homozygous mutations in the genes encoding one of the three constitutive subunits (alpha, beta, and gamma) of the epithelial Na+ channel (SCNN1A, SCNN1B, and SCNN1G). Other inherited cause of type 4 RTA includes hyperkalaemia associated with hypertension and low or normal levels of plasma aldosterone. This syndrome is called pseudohypoaldosteronism type 2 (PHA2), or Gordon's syndrome, which results in a renal aldosterone resistance. Mutations in the genes encoding WNK1 and WNK4 kinases (WNK1 and WNK4), which regulate ion-transporters on renal tubules, were identified in patients with PHA2. Acquired hyperkalemic RTA is observed in the context of mineralocorticoid deficiency, systemic lupus erythematosus, and AIDS nephropathy. It is also often seen in a number of tubulointerstitial renal diseases. Finally, a great number of drugs may induce hyperkalemic RTA.

[Genes]
- (PHA1A) NR3C2 (nuclear receptor subfamily 3 group C member 2)
- (PHA1B1) SCNN1A (sodium channel epithelial 1 subunit alpha)
- (PHA1B2) SCNN1B (sodium channel epithelial 1 subunit beta)
- (PHA1B3) SCNN1G (sodium channel epithelial 1 subunit gamma)
- (PHA2B) WNK4 (WNK lysine deficient protein kinase 4)
- (PHA2C) WNK1 (WNK lysine deficient protein kinase 1)
- (PHA2D) KLHL3 (kelch like family member 3)
- (PHA2E) CUL3 (cullin 3)

[Pathways]
- Aldosterone-regulated sodium reabsorption (hsa04960)
- Parathyroid hormone synthesis, secretion and action (hsa04928)

[Networks]
- Hormone/cytokine signaling (nt06325)

[Drugs]
- Sodium bicarbonate

[Parent group]
- High blood pressure
- Renal tubular acidosis

[Subgroups]
- Pseudohypoaldosteronism type I (PHA1)
- Pseudohypoaldosteronism type II (PHA2)
- Gordon syndrome

[Classification]
- Human diseases in ICD-11 classification > 16 Diseases of the genitourinary system > Diseases of the urinary system > GB90  Certain specified disorders of kidney or ureter
- Pathway-based classification of diseases > Endocrine system > nt06325  Hormone/cytokine signaling

[Cross-references]
- ICD-11: GB90.44
- MeSH: D011546
- OMIM: 177735 264350 620125 620126 145260 614491 614492 614495 614496

[References]
- Pereira PC et al. Molecular pathophysiology of renal tubular acidosis. Curr Genomics 10:51-9 (2009) doi:10.2174/138920209787581262
- Rodriguez-Soriano J. New insights into the pathogenesis of renal tubular acidosis--from functional to molecular studies. Pediatr Nephrol 14:1121-36 (2000) doi:10.1007/s004670000407
- Rodriguez Soriano J. Renal tubular acidosis: the clinical entity. J Am Soc Nephrol 13:2160-70 (2002) doi:10.1097/01.ASN.0000023430.92674.E5
- Geller DS et al. Mutations in the mineralocorticoid receptor gene cause autosomal dominant pseudohypoaldosteronism type I. Nat Genet 19:279-81 (1998) PMID:9662404 [PHA1A]
- Chang SS et al. Mutations in subunits of the epithelial sodium channel cause salt wasting with hyperkalaemic acidosis, pseudohypoaldosteronism type 1. Nat Genet 12:248-53 (1996) PMID:8589714 [PHA1B1 PHA1B2]
- Strautnieks SS et al. A novel splice-site mutation in the gamma subunit of the epithelial sodium channel gene in three pseudohypoaldosteronism type 1 families. Nat Genet 13:248-50 (1996) PMID:8640238 [PHA1B3]
- Wilson FH et al. Human hypertension caused by mutations in WNK kinases. Science 293:1107-12 (2001) PMID:11498583 [PHA2B PHA2C]
- Boyden LM et al. Mutations in kelch-like 3 and cullin 3 cause hypertension and electrolyte abnormalities. Nature 482:98-102 (2012) PMID:22266938 [PHA2D PHA2E]
